Caption: Pathway map visualizing metabolite changes in maize seeds resulting from the genetic engineering of carotenoid biosynthesis. The pathway diagram was created using the in-house software BioSynlab. Metabolites on a grey background or otherwise marked were detectable with this platform, compounds in dotted boxes were below detection. Compounds on a black background indicate an at least 2-fold significant increase in the transgenic line Ph3 over the non-transgenic line M37W. The boxed compounds on a white background exhibited an at least 2-fold significant decrease.
Paper: Combined transcript, proteome, and metabolite analysis of transgenic maize seeds engineered for enhanced carotenoid synthesis reveals pleotropic effects in core metabolism. Mathilde Decourcelle, et al. J Exp Bot. 2015 Jun;66(11):3141-3150. PMC4449536, Fig. 2
Pathway figure: Pathway map visualizing metabolite changes in maize seeds resulting from the genetic engineering of carotenoid biosynthesis
